Text mining of the figure suggests these Homo sapiens genes: GUCY2D, HSD3B7, LRRC1, PTPN5, GNAT3, GCA

Caption: The map was constructed using a correlation of pretreatment metabolites with change in LDL-C in FR. The color scheme corresponds to correlation strength as shown by the color bar. Red: Better response, more reduction of the metabolite. Blue: Better response, less reduction or increase of the metabolite. Correlations to change in LDL-C are given in the first row and column. The metabolites are rescaled (divided by the largest absolute value of them) to be clearer in the map. * Correlations significant by p-value, but not significant after controlling for q-value. ** Correlations significant by p-value and significant after controlling for q-value.
Paper: Enteric Microbiome Metabolites Correlate with Response to Simvastatin Treatment. Rima Kaddurah-Daouk, et al. PLoS One. 2011;6(10):e25482. PMC3192752, F1
Pathway figure: Enteric Microbiome Metabolites Correlate with Response to Simvastatin Treatment
